MNXR154118: Oxidation of gliclazide to 7-alpha-OH-gliclazide in hepatocytes

Reaction: 7-alpha-OH-gliclazide (MNXM1092008) + NADP(+) (MNXM5) + H2O (WATER) = gliclazide (MNXM55072) + O2 (MNXM735438) + NADPH (MNXM738702)
Not balanced or not checked.

The same reaction in each source database:
- BiGG 7AHGLZhr (Oxidation of gliclazide to 7-alpha-OH-gliclazide in hepatocytes): H2O H2O + Nicotinamide adenine dinucleotide phosphate + 7-alpha-OH-gliclazide = H+ + Nicotinamide adenine dinucleotide phosphate - reduced + O2 O2 + Gliclazide
